Reaction: Benzoyl-D-Ala-thioglycolate + H2O = Benzoyl-D-alanine + thioglycolate
Not balanced or not checked.
Compounds:
- Benzoyl-D-Ala-thioglycolate (MNXM167157; sabiorkM:28818)
- H2O (WATER; mnx:WATER), H2O, charge 0, SMILES [H]O[H]
- Benzoyl-D-alanine (MNXM167158; sabiorkM:28817), C10H11NO3, charge 0, SMILES C[C@@H](N=C(O)C1=CC=CC=C1)C(=O)O
- thioglycolate (MNXM3370; chebi:30066), C2H3O2S, charge -1, SMILES O=C([O-])CS

The same reaction in each source database:
- SABIO-RK: H2O + Benzoyl-D-Ala-thioglycolate = Thioglycolate + Benzoyl-D-alanine

Names: serine-type D-Ala-D-Ala carboxypeptidase
EC numbers: 3.4.16.4 (serine-type D-Ala-D-Ala carboxypeptidase)
Source identifiers: SABIO-RK 13438
MetaNetX MNXR132044
